# benzoin aldolase
KEGG ortholog K28959
Symbol: bznB
EC: 4.1.2.38

Functional classification:
  KEGG Orthology (KO) > Not Included in Pathway or Brite > Unclassified: metabolism > Enzymes with EC numbers
  Enzymes > 4. Lyases > 4.1  Carbon-carbon lyases > 4.1.2  Aldehyde-lyases > 4.1.2.38  benzoin aldolase

Cross-references:
  COG: COG0028
  GO: 0047695

References:
  Hinrichsen P et al. Cloning and sequencing of the gene encoding benzaldehyde lyase from Pseudomonas fluorescens biovar I. Gene 144:137-8 (1994) PMID:8026749
